Reaction class: C1c-C4a:O1a-*:C1z+O1a-C1z+O4a
KEGG reaction class RC03083 (atom-type changes at the reaction centre, the different atoms and the matched atoms)

Substrate-product pairs:
  Abietal / Abieta-7,13-dien-18,18-diol

Reactions:
  Abieta-7,13-dien-18,18-diol <=> Abietal + H2O (R10078)

Orthologs:
  abieta-7,13-dien-18-ol hydroxylase [EC:1.14.14.145] (K14040)
